EC 2.1.1.67: thiopurine S-methyltransferase (BRENDA) (part 4 of 4)
Reaction: S-adenosyl-L-methionine + a thiopurine = S-adenosyl-L-homocysteine + a thiopurine S-methylether

Silva, M.R.; de Oliveira, B.M.; Viana, M.B.; Murao, M.; Romanha, A.J. Thiopurine S-methyltransferase (TPMT) gene polymorphism in Brazilian children with acute lymphoblastic leukemia: association with clinical and laboratory data (2008), Ther. Drug Monit., 30, 700-704.
Organisms: Homo sapiens
Substrates and products: S-adenosyl-L-methionine + 6-mercaptopurine -> S-adenosyl-L-homocysteine + 6-methylmercaptopurine
Source tissue: erythrocyte
Names used: TPMT

Milek, M.; Smid, A.; Tamm, R.; Kuzelicki, N.K.; Metspalu, A.; Mlinaric-Rascan, I. Post-translational stabilization of thiopurine S-methyltransferase by S-adenosyl-L-methionine reveals regulation of TPMT*1 and *3C allozymes (2012), Biochem. Pharmacol., 83, 969-976.
Organisms: Homo sapiens
Substrates and products: S-adenosyl-L-methionine + 6-mercaptopurine -> S-adenosyl-L-homocysteine + 6-methylmercaptopurine
Expression: down-regulated (the restriction of L-methionine in cell growth media reversibly decreases enzyme activity and protein levels)
Source tissue: erythrocyte; HEK-293 cell; HeLa cell; Hep-G2 cell; MOLT cell
Subunits: x * 35000, SDS-PAGE
Molecular weight: 35000 Da (x * 35000, SDS-PAGE)
Stability: S-adenosyl-L-methionine is responsible for direct stabilization of the enzyme
Names used: TPMT

Wennerstrand, P.; Dametto, P.; Hennig, J.; Klingstedt, T.; Skoglund, K.; Lindqvist Appell, M.; Martensson, L.G. Structural characteristics determine the cause of the low enzyme activity of two thiopurine S-methyltransferase allelic variants: a biophysical characterization of TPMT*2 and TPMT*5 (2012), Biochemistry, 51, 5912-5920.
Organisms: Homo sapiens
Substrates and products: S-adenosyl-L-methionine + 6-mercaptopurine -> S-adenosyl-L-homocysteine + 6-methylmercaptopurine
Variants: A80P (the mutant is substantially destabilized and shows 47% of wild type activity); L49S (the mutant shows much greater stability comparable to that of wild type enzyme and exhibits 14% of wild type activity)
Thermal stability: 55 °C (the melting temperature of the wild type enzyme is at 55°C)
Cloning: expressed in Escherichia coli BL21-Codon Plus (DE3)-RIL cells
Purification: Ni-NTA column chromatography and Superdex 200 gel filtration
Names used: TPMT

Pavlovic, S.; Zukic, B. Individualized therapy: Role of thiopurine S-methyltransferase protein and genetic variants (2010), J. Med. Biochem., 29, 150-155.
Organisms: Homo sapiens
Substrates and products: S-adenosyl-L-methionine + 6-mercaptopurine -> S-adenosyl-L-homocysteine + 6-methylmercaptopurine
Source tissue: K-562 cell
Application: medicine (thiopurine S-methyltransferase gene polymorphisms are pharmacogenetic markers which enable the individualization of thiopurine drug therapy)
Names used: TPMT

Hosni-Ahmed, A.; Barnes, J.D.; Wan, J.; Jones, T.S. Thiopurine methyltransferase predicts the extent of cytotoxicty and DNA damage in astroglial cells after thioguanine exposure (2011), PLoS ONE, 6, e29163.
Organisms: Homo sapiens, Mus musculus
Substrates and products: S-adenosyl-L-methionine + 6-mercaptopurine -> S-adenosyl-L-homocysteine + 6-methylmercaptopurine [Mus musculus, Homo sapiens]; S-adenosyl-L-methionine + thioguanine nucleotide -> S-adenosyl-L-homocysteine + methylthioguanine [Mus musculus, Homo sapiens]; S-adenosyl-L-methionine + thioinosine monophosphate -> S-adenosyl-L-homocysteine + methylthioinosine monophosphate [Mus musculus, Homo sapiens]
Function: malfunction (when thiopurine methyltransferase protein activity is low a greater degree of cytotoxicity and DNA damage can occur after thioguanine exposure) [Mus musculus, Homo sapiens]
Localisation: cytoplasm [Mus musculus, Homo sapiens]
Source tissue: A-172 cell [Homo sapiens]; astrocyte (primary cell) [Mus musculus]; astroglial cell [Mus musculus]; T-98 cell [Homo sapiens]
Application: medicine (low enzyme level can lead to greater sensitivity to thiopurine therapy in astroglial cells) [Mus musculus, Homo sapiens]
Names used: thiopurine methyltransferase [Mus musculus, Homo sapiens]; TPMT [Mus musculus, Homo sapiens]

Kasirer, Y.; Mevorach, R.; Renbaum, P.; Algur, N.; Soiferman, D.; Beeri, R.; Rachman, Y.; Segel, R.; Turner, D. Thiopurine S-methyltransferase (TPMT) activity is better determined by biochemical assay versus genotyping in the Jewish population (2014), Digest. Dis. Sci., 59, 1207-1212.
Organisms: Homo sapiens
Protein: TPMT (P51580)
Substrates and products: S-adenosyl-L-methionine + 6-mercaptopurine -> S-adenosyl-L-homocysteine + 6-methylmercaptopurine
Function: malfunction (intermediate and low enzyme activity may lead to leukopenia following thiopurine treatment)
Source tissue: erythrocyte
Variants: A179G/G460A (the variant is associated with low enzyme activity); A719G (the variant is associated with low enzyme activity); G238C (the variant is associated with low enzyme activity); G460A (the variant is associated with low enzyme activity)
Names used: thiopurine methyltransferase; TPMT

Wennerstrand, P.; Martensson, L.G.; Soederhaell, S.; Zimdahl, A.; Appell, M.L. Methotrexate binds to recombinant thiopurine S-methyltransferase and inhibits enzyme activity after high-dose infusions in childhood leukaemia (2013), Eur. J. Clin. Pharmacol., 69, 1641-1649.
Organisms: Homo sapiens
Protein: TPMT (P51580)
Substrates and products: S-adenosyl-L-methionine + 6-mercaptopurine -> S-adenosyl-L-homocysteine + 6-methylmercaptopurine
Source tissue: erythrocyte; MOLT-4 cell
Cloning: expressed in Escherichia coli BL21-Codon Plus (DE3)-RIL cells
Purification: Ni-NTA column chromatography and Superdex 200 gel filtration
Names used: TPMT

Roberts, R.L.; Wallace, M.C.; Drake, J.M.; Stamp, L.K. Identification of a novel thiopurine S-methyltransferase allele (TPMT 37) (2014), Pharmacogenet. Genomics, 24, 320-323.
Organisms: Homo sapiens
Protein: TPMT (P51580)
Natural substrates and products: S-adenosyl-L-methionine + a thiopurine -> S-adenosyl-L-homocysteine + a thiopurine S-methylether
Substrates and products: S-adenosyl-L-methionine + 6-mercaptopurine -> S-adenosyl-L-homocysteine + 6-methylmercaptopurine; S-adenosyl-L-methionine + azathioprine -> S-adenosyl-L-homocysteine + 6-methylmercaptopurine + ?
Source tissue: erythrocyte
Variants: A719G (the mutant exhibits reduced activity compared to the wild type enzyme); C216T (the mutant exhibits reduced activity compared to the wild type enzyme); G238C (the mutant exhibits reduced activity compared to the wild type enzyme); G460A (the mutant exhibits reduced activity compared to the wild type enzyme)
Names used: TPMT

Wennerstrand, P.; Blissing, A.; Martensson, L.G. In vitro protein stability of two naturally occurring thiopurine S-methyltransferase variants biophysical characterization of TPMT*6 and TPMT*8 (2017), ACS Omega, 2, 4991-4999 .
Organisms: Homo sapiens
Protein: TPMT (P51580)
Substrates and products: S-adenosyl-L-methionine + 6-mercaptopurine -> S-adenosyl-L-homocysteine + 6-methylmercaptopurine
Localisation: cytosol
Variants: R215H (the mutant shows intermediate in vivo activity compared to the wild type enzyme); Y180F (the mutant shows low in vivo activity compared to the wild type enzyme)
Thermal stability: 46.4 °C (melting temperature of the wild type enzyme without ligand); 46.8 °C (melting temperature of the wild type enzyme in complex with S-adenosyl-L-methionine)
Cloning: expressed in Escherichia coli BL21-CodonPlus (DE3)-RIL cells
Purification: Ni-NTA column chromatography and Superdex S200 gel filtration
Names used: TPMT

Citterio-Quentin, A.; El Mahmoudi, A.; Perret, T.; Conway, A.; Ryan, A.; Beringer, A.; Lachaux, A.; Boulieu, R. Red Blood cell IMPDH activity in adults and children with or without azathioprine Relationship between thiopurine metabolites, ITPA and TPMT activities (2019), Basic Clin. Pharmacol. Toxicol., 124, 600-606 .
Organisms: Homo sapiens
Substrates and products: S-adenosyl-L-methionine + 6-mercaptopurine -> S-adenosyl-L-homocysteine + 6-methylmercaptopurine; S-adenosyl-L-methionine + 6-thioinosine diphosphate -> S-adenosyl-L-homocysteine + 6-methylthioinosine diphosphate; S-adenosyl-L-methionine + 6-thioinosine monophosphate -> S-adenosyl-L-homocysteine + 6-methyl thioinosine monophosphate; S-adenosyl-L-methionine + 6-thioinosine triphosphate -> S-adenosyl-L-homocysteine + 6-methylthioinosine triphosphate
Source tissue: erythrocyte
Names used: thiopurine methyltransferase; TPMT

Mei, S.; Li, X.; Gong, X.; Zhang, X.; Li, X.; Yang, L.; Zhu, L.; Zhou, H.; Liu, Y.; Zhou, A.; Zhang, X.; Zhao, Z. Comparison of 6-mercaptopurine with 6-thioguanine for the analysis of thiopurine S-methyltransferase activity in human erythrocyte by LC-MS/MS (2017), Biomed. Chromatogr., 31, e3959 .
Organisms: Homo sapiens
Substrates and products: S-adenosyl-L-methionine + 6-mercaptopurine -> S-adenosyl-L-homocysteine + 6-methylmercaptopurine; S-adenosyl-L-methionine + 6-thioguanine -> S-adenosyl-L-homocysteine + 6-methylthioguanine
Source tissue: erythrocyte
Names used: thiopurine methyltransferase; TPMT

Ma, J.; Sies, C.W.; Pike, L.S. Analytical and clinical validation of an LC-MS/MS method to measure thiopurine S-methyltransferase activity by quantifying d3-6-MMP (2018), Clin. Biochem., 54, 100-105 .
Organisms: Homo sapiens
Substrates and products: S-(5'-adenosyl)-L-methionine-d3 disulfate salt + 6-mercaptopurine -> S-adenosyl-L-homocysteine + 6-(d3-methyl)mercaptopurine
Localisation: cytoplasm
Source tissue: erythrocyte
Names used: TPMT

Rieger, H.; Schmidt, P.; Schaeffeler, E.; Abe, M.; Schiffhauer, M.; Schwab, M.; von Ahsen, N.; Zurek, G.; Kirchherr, H.; Shipkova, M.; Wieland, E. Validation of a high-performance liquid chromatography method for thiopurine S-methyltransferase activity in whole blood using 6-mercaptopurine as substrate (2018), Clin. Chem. Lab. Med., 56, 803-809 .
Organisms: Homo sapiens
Substrates and products: S-adenosyl-L-methionine + 6-mercaptopurine -> S-adenosyl-L-homocysteine + 6-methylmercaptopurine
Source tissue: blood
Names used: TPMT

Pashazadeh, P.; Marjani, A.; Asadi, J.; Khoshnia, M. Thiopurine methyltransferase genetic polymorphisms and activity and metabolic products of azathioprine in patients with inflammatory bowel disease (2019), Endocr. Metab. Immune Disord. Drug Targets, 19, 541-547 .
Organisms: Homo sapiens
Natural substrates and products: S-adenosyl-L-methionine + a thiopurine -> S-adenosyl-L-homocysteine + a thiopurine S-methylether
Substrates and products: S-adenosyl-L-methionine + 6-mercaptopurine -> S-adenosyl-L-homocysteine + 6-methylmercaptopurine; S-adenosyl-L-methionine + 6-thioguanine -> S-adenosyl-L-homocysteine + 6-methylthioguanine; S-adenosyl-L-methionine + azathioprine -> S-adenosyl-L-homocysteine + ?
Localisation: cytoplasm
Source tissue: blood
Application: medicine (enzyme polymorphisms are associated with 6-thioguanine levels in patients using azathioprine)
Names used: thiopurine methyltransferase; TPMT

Illamola, S.M.; Echaabi, A.K.; Mazeron, C.; Deshayes, S.; Loriot, M.A.; Pallet, N. Development and validation of a UPLC-UV method for the quantification of thiopurine methyltransferase enzyme activity in human erythrocytes (2019), J. Chromatogr. B Analyt. Technol. Biomed. Life Sci., 1113, 91-97 .
Organisms: Homo sapiens
Substrates and products: S-adenosyl-L-methionine + 6-mercaptopurine -> S-adenosyl-L-homocysteine + 6-methylmercaptopurine
Source tissue: erythrocyte
Names used: thiopurine methyltransferase; TPMT

Pecher, D.; Dokupilova, S.; Zelinkova, Z.; Peppelenbosch, M.; Mikusova, V.; Mikus, P. Determination of thiopurine S-methyltransferase activity by hydrophilic interaction liquid chromatography hyphenated with mass spectrometry (2017), J. Pharm. Biomed. Anal., 142, 244-251 .
Organisms: Homo sapiens
Natural substrates and products: S-adenosyl-L-methionine + a thiopurine -> S-adenosyl-L-homocysteine + a thiopurine S-methylether
Substrates and products: S-adenosyl-L-methionine + 6-mercaptopurine -> S-adenosyl-L-homocysteine + 6-methylmercaptopurine; S-adenosyl-L-methionine + 6-thioguanine -> S-adenosyl-L-homocysteine + 6-methylthioguanine
Source tissue: erythrocyte
Names used: TPMT

Tanaka, Y.K.; Takata, A.; Takahashi, K.; Yamagishi, Y.; Fukumoto, Y.; Suzuki, N.; Ogra, Y. Thiopurine S-methyltransferase- and indolethylamine N-methyltransferase-mediated formation of methylated tellurium compounds from tellurite (2024), Arch. Toxicol., 99, 237-244.
Organisms: Homo sapiens
Protein: TPMT (P51580)
Natural substrates and products: S-adenosyl-L-methionine + methanetellurol -> S-adenosyl-L-homocysteine + dimethyltelluride; S-adenosyl-L-methionine + tellurite -> S-adenosyl-L-homocysteine + dimethyltelluride
KM: 0.0035 mM for tellurite (pH 6.8, 37°C); 0.0109 mM for methanetellurol (pH 6.8, 37°C)
Function: physiological function (thiopurine S-methyltransferase and indolethylamine N-methyltransferase are cooperatively responsible for the detoxification of Tellurium oxyanions through methylation to form trimethyltelluronium ions)
Cloning: expression in Escherichia coli
Names used: TPMT

Fukumoto, Y.; Yamada, H.; Matsuhashi, K.; Okada, W.; Tanaka, Y.K.; Suzuki, N.; Ogra, Y. Production of a urinary selenium metabolite, trimethylselenonium, by thiopurine S-methyltransferase and indolethylamine N-methyltransferase (2020), Chem. Res. Toxicol., 33, 2467-2474.
Organisms: Homo sapiens
Protein: TPMT (P51580)
Substrates and products: S-adenosyl-L-methionine + monomethylseleninic acid -> S-adenosyl-L-homocysteine + dimethylseleninic acid; S-adenosyl-L-methionine + selenium -> S-adenosyl-L-homocysteine + monomethylseleninic acid
Function: physiological function (both thiopurine S-methyltransferase (TPMT) and indolethylamine N-methyltransferase (INMT) cooperatively contributed to the trimethylselenonium ion production, enabling urinary excretion of Se and maintenance of homeostasis of this essential yet highly toxic trace element. Thus, TPMT and INMT can be recognized as selenium methyltransferases)
Source tissue: heart (low mRNA level); kidney (the enzyme is preferably expressed in the liver and kidneys); liver (the enzyme is preferably expressed in the liver and kidneys); lung (low mRNA level); muscle (low mRNA level); small intestine (intermediate mRNA level); spleen (intermediate mRNA level); testis (intermediate mRNA level)
Names used: S-methyltransferase; TPMT

Uehara, S.; Uno, Y.; Yamazaki, H. Molecular cloning and tissue distribution of marmoset thiopurine S-methyltransferase (2020), Drug Metab. Pharmacokinet., 35, 475-478.
Organisms: Callithrix jacchus, Homo sapiens, Mus musculus, Oryctolagus cuniculus, Pan troglodytes, Pongo pygmaeus, Rattus norvegicus
Protein: TPMT (F6PNF2) [Callithrix jacchus]; TPMT (P51580) [Homo sapiens]; Tpmt (O55060) [Mus musculus]; TPMT (Q3BCQ8) [Oryctolagus cuniculus]; TPMT (Q3BCR8) [Pan troglodytes]; TPMT (Q5RBJ3) [Pongo pygmaeus]; Tpmt (Q9Z0T0) [Rattus norvegicus]
Function: evolution (Callithrix jacchus thiopurine S-methyltransferase (TPMT) is phylogenetically closer to other primate orthologs than to its pig, dog, rabbit, or rodent orthologs. Callithrix jacchus and human TPMT are similar at the molecular level) [Callithrix jacchus, Homo sapiens]; evolution (Callithrix jacchus thiopurine S-methyltransferase (TPMT) is phylogenetically closer to other primate orthologs than to its pig, dog, rabbit, or rodent orthologs) [Mus musculus, Rattus norvegicus, Oryctolagus cuniculus, Pan troglodytes, Pongo pygmaeus]; the enzyme plays roles in the metabolism of widely used anticancer and anti-inflammatory drugs [Callithrix jacchus, Homo sapiens, Mus musculus, Rattus norvegicus, Oryctolagus cuniculus, Pan troglodytes, Pongo pygmaeus]
Source tissue: brain (low mRNA level) [Callithrix jacchus]; kidney (among the five marmoset tissue types analyzed, marmoset thiopurine S-methyltransferase mRNA is most abundant in kidney and liver) [Callithrix jacchus]; liver (among the five marmoset tissue types analyzed, marmoset thiopurine S-methyltransferase mRNA is most abundant in kidney and liver) [Callithrix jacchus]; lung (low mRNA level) [Callithrix jacchus]; small intestine (low mRNA level) [Callithrix jacchus]
Names used: TPMT [Callithrix jacchus, Homo sapiens, Mus musculus, Rattus norvegicus, Oryctolagus cuniculus, Pan troglodytes, Pongo pygmaeus]

Morikubo, H.; Kobayashi, T.; Ozaki, R.; Okabayashi, S.; Kuronuma, S.; Takeuchi, O.; Shiba, T.; Kiyohara, H.; Matsubayashi, M.; Sagami, S.; Nakano, M.; Ikezaki, O.; Hisamatsu, T.; Tanaka, Y.; Hibi, T. Differential effects of mesalazine formulations on thiopurine metabolism through thiopurine S-methyltransferase inhibition (2021), J. Gastroenterol. Hepatol., 36, 2116-2124.
Organisms: Homo sapiens
Protein: TPMT (P51580)
Inhibitors (-): mesalazine (thiopurine S-methyltransferase inhibition of multimatrix mesalazine is lower than that of time-dependent mesalazine)
Names used: thiopurine S-methyltransferase; TPMT

Li, L.; Atkinson, N.; Crews, K.R.; Molinelli, A.R. Determination of thiopurine S-methyltransferase (TPMT) activity in human erythrocytes by liquid chromatography-tandem mass spectrometry (LC-MS/MS) (2024), Methods Mol. Biol., 2737, 465-472.
Organisms: Homo sapiens
Protein: TPMT (P51580)
Substrates and products: S-adenosyl-L-methionine + 6-mercaptopurine -> S-adenosyl-L-homocysteine + 6-methylmercaptopurine-d3
Function: metabolism (thiopurine drugs, azathioprine, mercaptopurine, and thioguanine, are widely used in the treatment of several malignant and nonmalignant diseases. Patients with low-activity variants of thiopurine S-methyltransferase can be affected by pronounced pharmacologic effects when receiving thiopurine medications); a method used to determine thiopurine S-methyltransferase activity by measuring 6-MMP by liquid chromatography-tandem mass spectrometry while employing 6-methylmercaptopurine-d3 as an internal standard
Localisation: cytosol
Source tissue: erythrocyte
Names used: TPMT

Smith, L.S.; Wang, X.; Shi, J.; He, B.; Zhu, H.J. Genome-wide association study for the genetic determinants of thiopurine methyltransferase protein expression in human livers and racial differences (2023), Pharm. Res., 40, 2525-2531.
Organisms: Homo sapiens
Source tissue: liver (hepatic TPMT protein expression is significantly lower in subjects carrying the TPMT*3A, TPMT*3C, and TPMT*24 alleles compared to non-carriers. European ancestry is associated with significantly higher hepatic TPMT protein expression than African ancestry, independent of known TPMT variants)
Names used: thiopurine methyltransferase; TPMT